Quercetin 3,3',7-trissulfate (cpd02424) in ModelSEED biochemistry

formula C15H6O16S3, charge -4, mass 539.0; SMILES O=c1c(OS(=O)(=O)[O-])c(-c2ccc(O)c(OS(=O)(=O)[O-])c2)oc2cc(OS(=O)(=O)[O-])cc([O-])c12; InChIKey WWSKELVNYRIPTL-UHFFFAOYSA-J

Synonyms: 2-[4-hydroxy-3-(sulfonatooxy)phenyl]-5-oxido-4-oxo-4H-chromene-3,7-diyl disulfate

KEGG C03897; MetaCyc QUERCETIN-337-TRISSULFATE; ChEBI 77984

Formed in:
- 3-phosphoadenylylsulfate + Quercetin 3,3'-bissulfate => Adenosine 3-5-bisphosphate + 2 H+ + Quercetin 3,3',7-trissulfate (rxn02354, EC 2.8.2.28)
Consumed in:
- 3-phosphoadenylylsulfate + Quercetin 3,3',7-trissulfate => Adenosine 3-5-bisphosphate + H+ + quercetin 3, 7, 3', 4'-tetrasulfate (rxn20877)